Curated chemical-gene interactions, Comparative Toxicogenomics Database
Organism: organism not stated

The compound results in decreased susceptibility to protein:
- EDN1 (PMID 20067472)

Interactions in context:
- the compound inhibits the reaction [EDN1 protein results in increased activity of GATA4 protein] (PMID 20067472)
- the compound inhibits the reaction [EDN1 protein results in increased phosphorylation of JUN protein] (PMID 20067472)
- the compound inhibits the reaction [EDN1 protein results in increased secretion of NPPA protein] (PMID 20067472)
- the compound inhibits the reaction [EDN1 protein results in increased secretion of NPPB protein] (PMID 20067472)

Compound: CEP-11004 (MeSH C469298)
